Molybdopterin synthase catalytic subunit (moaE, b0785, UniProt P30749); also called MPT synthase subunit 2, Molybdenum cofactor biosynthesis protein E, Molybdopterin-converting factor large subunit, Molybdopterin-converting factor subunit 2

Organism: Escherichia coli K-12 MG1655
EC: 2.8.1.12
General function: Involved in Mo-molybdopterin cofactor biosynthetic process
Specific function: Converts molybdopterin precursor Z to molybdopterin. This requires the incorporation of two sulfur atoms into precursor Z to generate a dithiolene group. The sulfur is provided by moaD

Reactions:
Cyclic pyranopterin monophosphate + Water + thiocarboxylated small subunit of molybdopterin synthase => 4 Hydrogen ion + 2 thiocarboxylated small subunit of molybdopterin synthase + Molybdopterin
Cyclic pyranopterin monophosphate + Copper + 2 MoaD Protein with thiocarboxylate => 5 Hydrogen ion + 2 MoaD Protein with carboxylate + Molybdopterin

Metabolites:
Copper; Cyclic pyranopterin monophosphate; Hydrogen ion; Molybdopterin; Water

Gene Ontology:
Process: cellular metabolic process; coenzyme biosynthetic process; coenzyme metabolic process; cofactor metabolic process; metabolic process; Mo-molybdopterin cofactor biosynthetic process

References:
PMID 9278503, PMID 16738553, PMID 8905232, PMID 8514782, PMID 8361352, PMID 11135669, PMID 12571227, PMID 12571226